EC 4.2.1.84: nitrile hydratase (BRENDA) (part 12 of 13)
Reaction: an aliphatic amide = A nitrile + H2O

Purification:
- (NH4)2SO4 fractionation; Nocardia sp. [Wang 2006]
- (NH4)2SO4 fractionation, ion-exchange/hydrophobic/gel-filtration chromatography, stabilization by n-butyric acid, yield of purified protein: 23.96%; Rhodococcus sp. [Song 2007b]
- 3 successive column chromatographies in the presence of 40 mM n-butyric acid (only wild type), alphaQ90N mutein is purified in nitrosylated state in the dark; Rhodococcus sp. [Takarada 2006]
- ammonium sulfate fractionation and chromatography on Q-Sepharose, phenyl-Sepharose and Sephadex G150; Brevibacterium sp. [Duran 1992]
- ammonium sulfate fractionation, chromatography on DEAE-Cellulofine, phenyl-Sepharose, Sephadex G-150 and octyl-Sepharose, 11.5fold purification, N-774; Rhodococcus sp. [Endo 1989]
- ammonium sulfate fractionation, chromatography on DEAE-Sephacel and phenyl-Sepharose CL-4B and gel filtration, R312 strain, 10.2fold purified; Brevibacterium sp. [Nagasawa 1986, Duran 1992]
- ammonium sulfate fractionation, chromatography on DEAE-Sephacel, octyl and phenyl-Sepharose CL-4B; Pseudomonas chlororaphis [Nagasawa 1987b]
- ammonium sulfate fractionation, chromatography on DEAE-Sephacel, octyl-Sepharose CL-4B and phenyl-Sepharose CL-4B, 4.91fold purification; Rhodococcus rhodochrous [Nagasawa 1988]
- ammonium sulfate fractionation, chromatography on DEAE-Sephacel, phenyl-Sepharose and Sephacryl S-300, 3.31fold purification; Rhodococcus rhodochrous [Nagasawa 1991]
- ammonium sulfate fractionation, chromatography on DEAE-Sephacel, phenyl-Sepharose CL-4B and gel filtration; Rhodococcus rhodochrous [Wieser 1998]
- ammonium sulfate fractionation, Sephacryl S 300 gel filtration, and DEAE column chromatography; Rhodococcus rhodochrous [Prasad 2009]
- ammonium sulfate precipitation and Q-Sepharose column chromatography; Aeribacillus pallidus [Chiyanzu 2010]
- ammonium sulfate precipitation, ion exchange chromatography and chromatography on phenyl-Sepharose CL-4B, 11fold purification, mutant strain ACV2; Brevibacterium sp. [Moreau 1993]
- anion exchange and hydrophobic interaction chromatography, yield of purified protein: 1.9% (specific activity 5.9 U/mg), cytosolic proteom of cells grown on 0.1 M acetonitrile and acetic acid/ammonia are compared via quantitative 2D gel electrophoresis, spot identification by MS, no significant amino acid sequence similarity with other NHases; Rhodococcus sp. [Okamoto 2007]
- anion exchange chromatography and gel filtration, recombinant enzyme; Rhodococcus sp. [Murakami 2000]
- cell-free extract preparation; Brevibacterium sp. [Bui 1984]
- chromatography on butyl-toyopearl; Rhodococcus sp. [Nojiri 1999]
- chromatography on DEAE-Cellulose, DEAE-Sephacel and phenyl-Sepharose CL-4B, 130fold purification; Corynebacterium sp. [Tani 1989]
- chromatography on DEAE-Cellulose, hydroxyapatite, phenyl-Sepharose and Sephacryl S-400; Pseudomonas putida [Payne 1997]
- chromatography on phenyl-Sepharose CL-4B and Bio-Gel HTP; Rhodococcus sp. [Nagamune 1991]
- chromatography on Q-Sepharose, phenyl-Sepharose and Uno Q; Comamonas testosteroni [Stevens 2003]
- chromatography on Sepharose Q, phenyl-Sepharose CL-4B and Sephadex G-200, strain 7; Rhodococcus sp. [Kaakeh 1991]
- CoCl2, an overexpressed chaperonin system and butyric acid is necessary for fully soluble and active NilCo protein, 95% purity on 12% SDS-PAGE; Comamonas testosteroni [Sari 2007]
- native enzyme 52fold by ultracentrifugation and ammonium sulfate fractionation of the supernatant, followed by ion exchange chromatography and gel filtration; Aplysina cavernicola [Lipowicz 2013]
- native enzyme 78fold by ammonium sulfate fractionation, anion exchange chromatography, and hydrophobic interaction chromatography; Rhodococcus erythropolis [Choi 2008]
- native enzyme from strain F28 5fold by ammonium sulfate fractionation, anion exchange chromatography and gel filtration; Mesorhizobium sp. [Feng 2008]
- native enzyme to homogeneity; Agrobacterium tumefaciens [Kobayashi 1995]
- recombinant C-terminally His6-tagged enzyme from Escherichia coli strain BL21(DE3) by nickel affinity chromatography; Pseudomonas sp. [Duca 2014]
- recombinant enzyme from Escherichia coli strain HB101 by heat treatment at 55°C for 30 min, ammonium sulfate precipitation, anion exchange chromatography, hydrophobic interaction chromatography, and a another differentstep of anion exchange chromatography; Pseudonocardia thermophila [Miyanaga 2001]
- recombinant His-tagged enzyme from Escherichia coli strain BL21(DE3) by metal affinity chromatography and ultrafiltration; Rhodococcus equi [Gumataotao 2013]
- recombinant His-tagged wild-type enzyme and peptide fused enzyme variants from Escherichia coli strain BL21(DE3) by nickel affinity chromatography and gel filtration; Pseudomonas putida [Liu 2014]
- recombinant His6-tagged subunits 2.6fold from Escherichia coli strain BL21(DE3) by nickel affinity chromatography and desalting gel filtration; Pseudomonas putida [Pei 2014]
- recombinant L-NHase, NhlAE, and the NhhA-NhlE hybrid mediator complex from Rhodococcus rhodochrous strain ATCC12674 and Rhodococcus fascians DSM43985 by ammonium sulfate fractionation anion exchange chromatography, dialysis, gel filtration, and another step of anion exchange chromatography; Rhodococcus rhodochrous [Zhou 2010]
- recombinant Nit from Escherichia coli strain Bl21(DE3) by ammonium sulfate fractionation and anion exchange chromatography; Pyrococcus abyssi [Raczynska 2011]
- recombinant soluble wild-type and mutant enzymes from Escherichia coli strain BL21(DE3) by anion exchange chromatography, ammonium sulfate fractionation, and hydrophobic interaction chromatography, followed by ultrafiltration and another step of anion exchange chromatography; Pseudomonas putida [Brodkin 2011]
- recombinant soluble wild-type and mutant enzymes from Escherichia coli strain JM109 by ammonium sulfate fractionation and two different steps of anion echange chromatography; Pseudonocardia thermophila [Miyanaga 2004]
- Resource Q column chromatography and Superdex-200 gel filtration; Rhodococcus fascians [Zhou 2009]
- Sepharose 6 column chromatography; Rhodococcus equi [Rzeznicka 2010]
- sonication, (NH4)2SO4 fractionation, DEAE-Sephacel/phenyl Sepharose/Sephacryl S200 column chromatography; Rhodococcus erythropolis [Song 2007a]
- the chimeric NHase (SBpNHase) from the thermal sensitive nitrile hydratasese from Bordetella petrii and the relatively thermal-stable nitrile hydratases from Pseudonocardia thermophila is constructed by swapping the corresponding C-domains; Bordetella petrii, Pseudonocardia thermophila [Sun 2016a]
- to homogeneity, using several chromatographic steps, including DEAE, hydroxyapatite, and Sephadex G-200 column chromatography; Arthrobacter sp., Corynebacterium pseudodiphtheriticum [Asano 1982, Li 1992]

Application:
- Rhodococcus erythropolis A4 converts benzonitrile herbicides into amides, the strain is able to hydrolyze 2,6-dichlorobenzamide into 2,6-dichlorobenzoic acid, and produces also the carboxylic acids from the other herbicides. Transformation of nitriles into amides decreases acute toxicities for chloroxynil and dichlobenil, but increases them for bromoxynil and ioxynil. The amides inhibit root growth in Lactuca sativa less than the nitriles but more than the acids. The conversion of the nitrile group may be the first step in the mineralization of benzonitrile herbicides but cannot be itself considered to be a detoxification; Rhodococcus erythropolis [Vesela 2012]
- Rhodococcus rhodochrous PA-34 converts benzonitrile herbicides into amides, but the strain does not hydrolyze 2,6-dichlorobenzamide into 2,6-dichlorobenzoic acid. Transformation of nitriles into amides decreases acute toxicities for chloroxynil and dichlobenil, but increases them for bromoxynil and ioxynil. The amides inhibit root growth in Lactuca sativa less than the nitriles but more than the acids. The conversion of the nitrile group may be the first step in the mineralization of benzonitrile herbicides but cannot be itself considered to be a detoxification; Rhodococcus rhodochrous [Vesela 2012]
- analysis (the enzyme is used in production of acrylamide from acrylonitrile. For maximum production of Co2+ containing nitrile hydratase, is cultured in the medium containing lactose (18.0 g/l), peptone (1.0 g/l), yeast extract (2.0 g/l), MgSO4 (0.5 g/l), K2HPO4 (0.6 g/l), urea (9.0 g/l), and CoCl2 (0.01 g/l), pH 7.0, and incubated at 35°C for 24 h in an incubator shaker (160 rpm). Nitrile hydratase exhibits relatively high specificity for aliphatic nitriles. Free cells are immobilized using 2% (w/v) agar solution to enhance enzyme stability and reusability in repetitive cycles of acrylamide production. Under optimized conditions, nearly complete bioconversion of acrylonitrile is achieved with a fair recovery of 85% using free and immobilized cells equivalent to 500 mg/dry cell weight/l); Bacillus sp. APB-6 [Singh 2018]
- degradation (treatment of acetonitrile-containing wastes on-site, Brevundimonas diminuta containing enzyme degrades acetonitrile at concentrations up to 6 M); Brevundimonas diminuta [Kohyama 2006]
- degradation (treatment of acetonitrile-containing wastes on-site, Rhodococcus pyridinivorans S85-2 containing enzyme degrades acetonitrile at concentrations up to 6 M); Rhodococcus pyridinivorans [Kohyama 2006]
- environmental protection (NHase is used in two-step degradation (including amidase, EC 3.5.1.4) of acetonitrile-containing waste); Rhodococcus pyridinivorans [Kohyama 2007]
- environmental protection (degradation of nitrile waste); Rhodococcus sp. [Okamoto 2007]
- industry (biotransformation of nitrile. Nitrile hydratase from Rhodococcus rhodochrous J1 is used for industrial production of acrylamide and nicotinamide. Production of enzyme by recombinant Escherichia coli is superior to that in R. rhodochrous J1. Genetically engineered Escherichia coli can be used for industrial applications instead of Rhodococcus rhodochrous J1. High-molecular weight nitrile hydratase may be more suitable for industrial application than low-molecular weight nitrile hydratase because of its higher product tolerance, which would lead to a high product concentration); Rhodococcus rhodochrous [Lan 2017]
- pharmacology (synthesis, biotransformation and biocatalysis of unsaturated/saturated aliphatic, aromatic and heterocyclic nitriles); Nocardia sp. [Wang 2007b]
- synthesis; Rhodococcus rhodochrous, Pseudomonas chlororaphis, Brevibacterium sp., Rhodococcus sp. [Nagasawa 1988, Nagasawa 1987a, Nagasawa 1987b, Endo 1989]
- synthesis (H-NHase is used in the industrial production of acrylamide and nicotinamide); Rhodococcus rhodochrous [Wieser 1998]
- synthesis (NHases are important for large scale production of acrylamide and nicotinamide); Aplysina cavernicola [Lipowicz 2013]
- synthesis (bioconversion of 3-cyanopyridine using the in situ nitrile hydratase-amidase cascade system of resting Microbacterium imperiale CBS 498-74 cells in an ultrafiltration-membrane reactor, carried out in continuously stirred tank UF-membrane bioreactors arranged in series, the reactor configuration enables both enzymes, involved in the cascade reaction, to work with optimized kinetics, without any purification, exploiting their differing temperature dependences, method optimization, overview); Microbacterium imperiale [Cantarella 2011]
- synthesis (bioconversion of 3-cyanopyridine using the in situ nitrile hydratase-amidase cascade system of resting Microbacterium imperiale CBS 498-74 cells in an ultrafiltration-membrane reactor, operated in either batch or continuous mode, method optimization, overview); Microbacterium imperiale [Cantarella 2010]
- synthesis (enzyme can be used in conjunction with a stereoselective amidase to synthesize ethyl (S)-4-chloro-3-hydroxybutyrate, an intermediate for a hypercholesterolemia drug, Atorvastatin); Rhodococcus erythropolis [Choi 2008]
- synthesis (industrial production of (S)-2,2-dimethylcyclopropanecarboxylic acid); Rhodococcus erythropolis [Yeom 2007]
- synthesis (industrial production of highly purified acrylamide and nicotinamide. The thermostability and catalytic efficiency of the subunit-fused nitrile hydratase is improved by semi-rational engineering); Pseudomonas putida [Xia 2018]
- synthesis (industrial production of nicotinamide); Rhodococcus sp. [Murakami 2000]
- synthesis (nitrile hydratase is an enzyme used in the industrial biotechnological production of acrylamide); Rhodococcus sp. [Kubiak 2008]
- synthesis (nitrile hydratase is used for large scale industrial production of important commodities such as acrylamide and nicotinamide); Pseudonocardia thermophila [Peplowski 2008]
- synthesis (nitrile hydratase-catalyzed preparation of 2-amino-2,3-dimethylbutyramide, ADBA, a key intermediate for imidazolinone herbicides, method development and optimization, evaluation of the appropriate organism, overview); Alcaligenes faecalis, Bacillus subtilis, Serratia marcescens, Rhodococcus sp., Rhodococcus ruber, Rhodococcus boritolerans [Lin 2012]
- synthesis (production of 2-naphthylacetamide by one-pot chemo-enzymatic conversion); Rhodococcus rhodochrous [Kashiwagi 2004]
- synthesis (production of D-tert-leucine-nitrile from racemic tert-leucine-nitrile by use of enzyme plus D-selective amidase from Variovorax paradoxus); Rhodococcus erythropolis [Brandao 2004]
- synthesis (production of alpha-hydroxy nitriles by use of enzyme); Pseudomonas fluorescens [Brady 2004]
- synthesis (production of nicotinamide (=vitamin B3) for vitamin supplement for food and animal feed); Rhodococcus rhodochrous [Petersen 1999]
- synthesis (production of propionamide by use of enzyme in ultrafiltration-membrane reactor with maximum volumetric production of 0.5 g propionamide per litre and h); Microbacterium imperiale [Cantarella 2004]
- synthesis (the enzyme from Rhodococcus aetherivorans JB1208 shows high regioselectivity and strong substrate tolerance for alicyclic dinitrile and affords a potentially industrial route to gabapentin (a precursor of gamma-aminobutyric acid, which has been approved for treatment of a variety of central nervous system disorders, partial seizures, and restless legs syndrome)); Rhodococcus aetherivorans [Zheng 2016]
- synthesis (the enzyme is useful in synthesis of compounds by hydrating biotransformations, optimization of strain cultivation and enzyme production and activity, overview); Rhodococcus erythropolis [Kamble 2008]
- synthesis (transformation of benzonitrile into benzohydroxamic acid performed by a cascade bienzymatic reaction involving nitrile hydration and acyl transfer of the intermediate benzamide onto hydroxylamine. The first step is catalyzed by a cell-free extract from Rhodococcus erythropolis A4 containing nitrile hydratase, the second step is a cell-free extract from Rhodococcus erythropolis A4 amidase, EC 3.5.1.4); Rhodococcus erythropolis [Vejvoda 2011]
- synthesis (transformation of benzonitrile into benzohydroxamic acid performed by a cascade bienzymatic reaction involving nitrile hydration and acyl transfer of the intermediate benzamide onto hydroxylamine. The first step is catalyzed by a cell-free extract from recombinant Escherichia coli strain expressing nitrile hydratase from Klebsiella oxytoca strain 38.1.2, the second step is a cellfree extract from Rhodococcus erythropolis A4 amidase, EC 3.5.1.4); Klebsiella oxytoca [Vejvoda 2011]
- synthesis (transformation of benzonitrile into benzohydroxamic acid performed by a cascade bienzymatic reaction involving nitrile hydration and acyl transfer of the intermediate benzamide onto hydroxylamine. The first step is catalyzed by a cell-free extract from recombinant Escherichia coli strain expressing nitrile hydratase from Raoultella terrigena srain 77.1, the second step is a cell-free extract from Rhodococcus erythropolis A4 amidase, EC 3.5.1.4); Raoultella terrigena [Vejvoda 2011]
- synthesis (use of recombinant Corynebacterium cells for the production of acrylamide from acrylonitrile results in a conversion yield of 93% and a final acrylamide concentration of 42.5% within 6 h when the total amount of fed acrylonitrile is 456 g); Rhodococcus rhodochrous [Kang 2014]
- synthesis (useful for acrylamide production); Rhodococcus sp., Corynebacterium pseudodiphtheriticum [Hjort 1990, Li 1992, Murakami 2000, Nojiri 1999]
- synthesis (useful for modification of polyacrylonitrile fibers and granulates); Rhodococcus rhodochrous [Tauber 2000]

References:
[Asano 1982] Asano, Y.; Fujishiro, K.; Tani, Y.; Yamada, H. Aliphatic nitrile hydratase from Arthrobacter sp. J-1. Purification and characterization (1982), Agric. Biol. Chem., 46, 1165-1174.
[Hjort 1990] Hjort, C.M.; Godtfredsen, S.E.; Emborg, C. Isolation and characterization of a nitrile hydratase from Rhodococcus sp. (1990), J. Chem. Technol. Biotechnol., 48, 217-226.
[Bui 1984] Bui, K.; Fradet, H.; Arnaud, A.; Galzy, P. A nitrile hydratase with a wide substrate spectrum produces by a Brevibacterium sp. (1984), J. Gen. Microbiol., 130, 89-93.
[Li 1992] Li, W.Z.; Zhang, Y.Q.; Yang, H.F. Formation and purification of nitrile hydratase from Corynebacterium pseudodiphteritium ZBB-41 (1992), Appl. Biochem. Biotechnol., 36, 171-181.
[Nagamune 1991] Nagamune, T.; Honda, J.; Cho, W-D.; Kamiya, N.; Teratani, Y.; Hirata, A.; Sasabe, H.; Endo, I. Crystallization of a photosensitive nitrile hydratase from Rhodococcus sp. N-771 (1991), J. Mol. Biol., 220, 221-222.
[Nagasawa 1986] Nagasawa, T.; Ryuno, K.; Yamada, H. Nitrile hydratase of Brevibacterium R312 -Purification and characterization- (1986), Biochem. Biophys. Res. Commun., 139, 1305-1312.
[Nagasawa 1988] Nagasawa, T.; Takeuchi, K.; Yamada, H. Occurrence of a cobalt-induced and cobalt-containing nitrile hydratase in Rhodococcus rhodochrous J1 (1988), Biochem. Biophys. Res. Commun., 155, 1008-1016.
[Kaakeh 1991] Kaakeh, M.R.; Legras, J.L.; Duran, R.; Chion, Ch.K.N.C.K.; Arnaud, A.; Galzy, P. Purification and properties of the nitrile hydratase of a new strain of Rhodococcus sp. (1991), Zentralbl. Mikrobiol., 146, 89-98.
[Moreau 1993] Moreau, J.L.; Azza, S.; Arnaud, A.; Galzy, P. Purification and characterization of nitrile hydratase of a mutant strain of Brevibacterium sp. (1993), J. Basic Microbiol., 33, 323-329.
[Duran 1992] Duran, R.; Chion, C.K.N.C.K.; Bigey, F.; Arnaud, A.; Galzy, P. The N-terminal amino acid sequences of Brevibacterium sp. R312 nitrile hydratase (1992), J. Basic Microbiol., 32, 13-19.
[Tani 1989] Tani, Y.; Kurihara, M.; Nishise, H. Characterization of nitrile hydratase and amidase, which are responsible for the conversion of dinitriles to mononitriles from Corynebacterium sp. (1989), Agric. Biol. Chem., 53, 3151-3158.
[Nagasawa 1987a] Nagasawa, T.; Yamada, H. Nitrile hydratase is a quinoprotein. A possible new function of pyrroloquinoline: Activation of H2O in an enzymatic hydratation reaction (1987), Biochem. Biophys. Res. Commun., 147, 701-709.
[Nagasawa 1991] Nagasawa, T.; Takeuchi, K.; Yamada, H. Characterization of a new cobalt-containing nitrile hydratase purified from urea-induced cells of Rhodococcus rhodochrous J1 (1991), Eur. J. Biochem., 196, 581-589.
[Nagasawa 1987b] Nagasawa, T.; Nanba, H.; Ryuno, K.; Takeuchi, K.; Yamada, H. Nitrile hydratase of Pseudomonas chlororaphis B23. Purification and characterization (1987), Eur. J. Biochem., 162, 691-698.
[Endo 1989] Endo, T.; Watanabe, I. Nitrile hydratase of Rhodococcus sp. N-774. Purification and amino acid sequences (1989), FEBS Lett., 243, 61-64.
[Murakami 2000] Murakami, T.; Nojiri, M.; Nakayama, H.; Odaka, M.; Yohda, M.; Dohmae, N.; Takio, K.; Nagamune, T.; Endo, I. Post-translational modification is essential for catalytic activity of nitrile hydratase (2000), Protein Sci., 9, 1024-1030.
[Stevens 2003] Stevens, J.M.; Rao Saroja, N.; Jaouen, M.; Belghazi, M.; Schmitter, J-M.; Mansuy, D.; Artaud, I.; Sari, M-A. Chaperone-assisted expression, purification, and characterization of recombinant nitrile hydratase NI1 from Comamonas testosteroni (2003), Protein Expr. Purif., 29, 70-76.
[Nojiri 1999] Nojiri, M.; Yohda, M.; Odaka, M.; Matsushita, Y.; Tsujimura, M.; Yoshida, T.; Dohmae, N.; Takio, K.; Endo, I. Functional expression of nitrile hydratase in Escherichia coli: requirement of a nitrile hydratase activator and post-translational modification of a ligand cysteine (1999), J. Biochem., 125, 696-704.
[Wieser 1998] Wieser, M.; Takeuchi, K.; Wada, Y.; Yamada, H.; Nagasawa, T. Low-molecular-mass nitrile hydratase from Rhodococcus rhodochrous J1: purification, substrate specificity and comparison with the analogous high-molecular-mass enzyme (1998), FEMS Microbiol. Lett., 169, 17-22.
[Payne 1997] Payne, M.S.; Wu, S.; Fallon, R.D.; Tudor, G.; Stieglitz, B.; Turner, I.M., Jr.; Nelson, M.J. A stereoselective cobalt-containing nitrile hydratase (1997), Biochemistry, 36, 5447-5454.
[Tauber 2000] Tauber, M.M.; Cavaco-Paulo, A.; Robra, K.; Gubitz, G.M. Nitrile hydratase and amidase from Rhodococcus rhodochrous hydrolyze acrylic fibers and granular polyacrylonitriles (2000), Appl. Environ. Microbiol., 66, 1634-1638.
[Miyanaga 2004] Miyanaga, A.; Fushinobu, S.; Ito, K.; Shoun, H.; Wakagi, T. Mutational and structural analysis of cobalt-containing nitrile hydratase on substrate and metal binding (2004), Eur. J. Biochem., 271, 429-438.
[Brady 2004] Brady, D.; Beeton, A.; Zeevaart, J.; Kgaje, C.; van Rantwijk, F.; Sheldon, R.A. Characterisation of nitrilase and nitrile hydratase biocatalytic systems (2004), Appl. Microbiol. Biotechnol., 64, 76-85.
[Petersen 1999] Petersen, M.; Kiener, A. Biocatalysis - Preparation and functionalization of N-heterocycles (1999), Green Chem., 4, 99-106.
[Kohyama 2006] Kohyama, E.; Yoshimura, A.; Aoshima, D.; Yoshida, T.; Kawamoto, H.; Nagasawa, T. Convenient treatment of acetonitrile-containing wastes using the tandem combination of nitrile hydratase and amidase-producing microorganisms (2006), Appl. Microbiol. Biotechnol., 72, 600-606.
[Cantarella 2004] Cantarella, M.; Cantarella, L.; Gallifuoco, A.; Frezzini, R.; Spera, A.; Alfani, F. A study in UF-membrane reactor on activity and stability of nitrile hydratase from Microbacterium imperiale CBS 498-74 resting cells for propionamide production (2004), J. Mol. Catal. B, 29, 105-113.
[Kashiwagi 2004] Kashiwagi, M.; Fuhshuku, K.I.; Sugai, T. Control of the nitrile-hydrolyzing enzyme activity in Rhodococcus rhodochrous IFO 15564: preferential action of nitrile hydratase and amidase depending on the reaction condition factors and its application to the one-pot preparation of amides from aldehydes (2004), J. Mol. Catal. B, 29, 249-258.
[Brandao 2004] Brandao, P.F.B.; Verseck, S.; Syldatk, C. Bioconversion of D,L-tert-leucine nitrile to D-tert-leucine by recombinant cells expressing nitrile hydratase and D-selective amidase (2004), Life Sci., 4, 547-556.
[Wang 2006] Wang, Y.J.; Zheng, Y.G.; Zheng, R.C.; Shen, Y.C. Stability study on the nitrile hydratase of Nocardia sp. 108: From resting cells to crude enzyme preparation (2006), Appl. Biochem. Microbiol., 42, 384-387.
[Kohyama 2007] Kohyama, E.; Dohi, M.; Yoshimura, A.; Yoshida, T.; Nagasawa, T. Remaining acetamide in acetonitrile degradation using nitrile hydratase- and amidase-producing microorganisms (2007), Appl. Microbiol. Biotechnol., 74, 829-835.
[Song 2007a] Song, L.; Wang, M.; Shi, J.; Xue, Z.; Wang, M.X.; Qian, S. High resolution X-ray molecular structure of the nitrile hydratase from Rhodococcus erythropolis AJ270 reveals posttranslational oxidation of two cysteines into sulfinic acids and a novel biocatalytic nitrile hydration mechanism (2007), Biochem. Biophys. Res. Commun., 362, 319-324.
[Takarada 2006] Takarada, H.; Kawano, Y.; Hashimoto, K.; Nakayama, H.; Ueda, S.; Yohda, M.; Kamiya, N.; Dohmae, N.; Maeda, M.; Odaka, M. Mutational study on alphaGln90 of Fe-type nitrile hydratase from Rhodococcus sp. N771 (2006), Biosci. Biotechnol. Biochem., 70, 881-889.
[Song 2007b] Song, L.; Wang, M.; Yang, X.; Qian, S. Purification and characterization of the enantioselective nitrile hydratase from Rhodococcus sp. AJ270 (2007), Biotechnol. J., 2, 717-724.
[Yeom 2007] Yeom, S.; Kim, H.; Oh, D. Enantioselective production of 2,2-dimethylcyclopropane carboxylic acid from 2,2-dimethylcyclopropane carbonitrile using the nitrile hydratase and amidase of Rhodococcus erythropolis ATCC 25544 (2007), Enzyme Microb. Technol., 41, 842-848.
[Sari 2007] Sari, M.A.; Jaouen, M.; Saroja, N.R.; Artaud, I. Influence of cobalt substitution on the activity of iron-type nitrile hydratase: are cobalt type nitrile hydratases regulated by carbon monoxide? (2007), J. Inorg. Biochem., 101, 614-622.
[Okamoto 2007] Okamoto, S.; Eltis, L.D. Purification and characterization of a novel nitrile hydratase from Rhodococcus sp. RHA1 (2007), Mol. Microbiol., 65, 828-838.
[Wang 2007b] Wang, Y.; Zheng, Y.; Xue, J.; Shen, Y. Characterization of nitrile hydratation catalyzed by Nocardia sp. 108 (2007), World J. Microbiol. Biotechnol., 23, 355-362.
[Kamble 2008] Kamble, A.; Banerjee, U.C. Optimization of crucial reaction conditions for the production of nicotinamide by nitrile hydratase using response surface methodology (2008), Appl. Biochem. Biotechnol., 151, 143-150.
[Kubiak 2008] Kubiak, K.; Nowak, W. Molecular dynamics simulations of the photoactive protein nitrile hydratase (2008), Biophys. J., 94, 3824-3838.
[Peplowski 2008] Peplowski, L.; Kubiak, K.; Nowak, W. Mechanical aspects of nitrile hydratase enzymatic activity. Steered molecular dynamics simulations of Pseudonocardia thermophila JCM 3095 (2008), Chem. Phys. Lett., 467, 144-149.
[Choi 2008] Choi, Y.H.; Uhm, K.; Kim, H. Biochemical characterization of Rhodococcus erythropolis N'4 nitrile hydratase acting on 4-chloro-3-hydroxybutyronitrile (2008), J. Mol. Catal. B, 55, 157-163.
[Feng 2008] Feng, Y.; Chen, P.; Wen, F.; Hsiao, W.; Lee, C. Nitrile hydratase from Mesorhizobium sp. F28 and its potential for nitrile biotransformation (2008), Process Biochem., 43, 1391-1397.
[Rzeznicka 2010] Rzeznicka, K.; Schaetzle, S.; Boettcher, D.; Klein, J.; Bornscheuer, U.T. Cloning and functional expression of a nitrile hydratase (NHase) from Rhodococcus equi TG328-2 in Escherichia coli, its purification and biochemical characterisation (2010), Appl. Microbiol. Biotechnol., 85, 1417-1425.
[Prasad 2009] Prasad, S.; Raj, J.; Bhalla, T. Purification of a hyperactive nitrile hydratase from resting cells of Rhodococcus rhodochrous PA-34 (2009), Indian J. Microbiol., 49, 237-242.
[Zhou 2009] Zhou, Z.; Hashimoto, Y.; Kobayashi, M. Self-subunit swapping chaperone needed for the maturation of multimeric metalloenzyme nitrile hydratase by a subunit exchange mechanism also carries out the oxidation of the metal ligand cysteine residues and insertion of cobalt (2009), J. Biol. Chem., 284, 14930-14938.
[Chiyanzu 2010] Chiyanzu, I.; Cowan, D.; Burton, S. Immobilization of Geobacillus pallidus RAPc8 nitrile hydratase (NHase) reduces substrate inhibition and enhances thermostability (2010), J. Mol. Catal. B, 63, 109-115.
[Zhou 2010] Zhou, Z.; Hashimoto, Y.; Cui, T.; Washizawa, Y.; Mino, H.; Kobayashi, M. Unique biogenesis of high-molecular mass multimeric metalloenzyme nitrile hydratase: intermediates and a proposed mechanism for self-subunit swapping maturation (2010), Biochemistry, 49, 9638-9648.
[Brodkin 2011] Brodkin, H.R.; Novak, W.R.; Milne, A.C.; DAquino, J.A.; Karabacak, N.M.; Goldberg, I.G.; Agar, J.N.; Payne, M.S.; Petsko, G.A.; Ondrechen, M.J.; Ringe, D. Evidence of the participation of remote residues in the catalytic activity of Co-type nitrile hydratase from Pseudomonas putida (2011), Biochemistry, 50, 4923-4935.
[Cantarella 2010] Cantarella, L.; Gallifuoco, A.; Malandra, A.; Martinkova, L.; Pasquarelli, F.; Spera, A.; Cantarella, M. Application of continuous stirred membrane reactor to 3-cyanopyridine bioconversion using the nitrile hydratase-amidase cascade system of Microbacterium imperiale CBS 498-74 (2010), Enzyme Microb. Technol., 47, 64-70.
[Cantarella 2011] Cantarella, L.; Gallifuoco, A.; Malandra, A.; Martinkova, L.; Spera, A.; Cantarella, M. High-yield continuous production of nicotinic acid via nitrile hydratase-amidase cascade reactions using cascade CSMRs (2011), Enzyme Microb. Technol., 48, 345-350.
[Lin 2012] Lin, Z.J.; Zheng, R.C.; Wang, Y.J.; Zheng, Y.G.; Shen, Y.C. Enzymatic production of 2-amino-2,3-dimethylbutyramide by cyanide-resistant nitrile hydratase (2012), J. Ind. Microbiol. Biotechnol., 39, 133-141.
[Vejvoda 2011] Vejvoda, V.; Martinkova, L.; Vesela, A.; Kaplan, O.; Lutz-Wahl, S.; Fischer, L.; Uhnakova, B. Biotransformation of nitriles to hydroxamic acids via a nitrile hydratase-amidase cascade reaction (2011), J. Mol. Catal. B, 71, 51-55.
[Raczynska 2011] Raczynska, J.E.; Vorgias, C.E.; Antranikian, G.; Rypniewski, W. Crystallographic analysis of a thermoactive nitrilase (2011), J. Struct. Biol., 173, 294-302.
[Kobayashi 1995] Kobayashi, M.; Suzuki, T.; Fujita, T.; Masuda, M.; Shimizu, S. Occurrence of enzymes involved in biosynthesis of indole-3-acetic acid from indole-3-acetonitrile in plant-associated bacteria, Agrobacterium and Rhizobium (1995), Proc. Natl. Acad. Sci. USA, 92, 714-718.
[Duca 2014] Duca, D.; Rose, D.R.; Glick, B.R. Characterization of a nitrilase and a nitrile hydratase from Pseudomonas sp. UW4 that converts indole-3-acetonitrile to produce indole-3-acetic acid (2014), Appl. Environ. Microbiol., 80, 4640-4649.
[Miyanaga 2001] Miyanaga, A.; Fushinobu,S.; Ito, K.; Wakagi, T. Crystal structure of cobalt-containing nitrile hydratase (2001), Biochem. Biophys. Res. Commun., 288, 1169-1174.
[Gumataotao 2013] Gumataotao, N.; Kuhn, M.L.; Hajnas, N.; Holz, R.C. Identification of an active site-bound nitrile hydratase intermediate through single turnover stopped-flow spectroscopy (2013), J. Biol. Chem., 288, 15532-15536.
[Liu 2014] Liu, Y.; Cui, W.; Liu, Z.; Cui, Y.; Xia, Y.; Kobayashi, M.; Zhou, Z. Enhancement of thermo-stability and product tolerance of Pseudomonas putida nitrile hydratase by fusing with self-assembling peptide (2014), J. Biosci. Bioeng., 118, 249-252.
[Vesela 2012] Vesela, A.B.; Pelantova, H.; Sulc, M.; Mackova, M.; Lovecka, P.; Thimova, M.; Pasquarelli, F.; Picmanova, M.; Patek, M.; Bhalla, T.C.; Martinkova, L. Biotransformation of benzonitrile herbicides via the nitrile hydratase-amidase pathway in Rhodococci (2012), J. Ind. Microbiol. Biotechnol., 39, 1811-1819.
[Pei 2014] Pei, X.; Yang, L.; Xu, G.; Wang, Q.; Wu, J. Discovery of a new Fe-type nitrile hydratase efficiently hydrating aliphatic and aromatic nitriles by genome mining (2014), J. Mol. Catal. B, 99, 26-33.
[Lipowicz 2013] Lipowicz, B.; Hanekop, N.; Schmitt, L.; Proksch, P. An aeroplysinin-1 specific nitrile hydratase isolated from the marine sponge Aplysina cavernicola (2013), Mar. Drugs, 11, 3046-3067.
[Singh 2018] Singh, R.; Pandey, D.; Dhariwal, S.; Sood, P.; Chand, D. Bioconversion of acrylonitrile using nitrile hydratase activity of Bacillus sp. APB-6 (2018), 3 Biotech, 8, 225 .
[Sun 2016a] Sun, W.; Zhu, L.; Chen, X.; Wu, L.; Zhou, Z.; Liu, Y. The stability enhancement of nitrile hydratase from Bordetella petrii by swapping the C-terminal domain of beta subunit (2016), Appl. Biochem. Biotechnol., 178, 1481-1487 .
[Kang 2014] Kang, M.S.; Han, S.S.; Kim, M.Y.; Kim, B.Y.; Huh, J.P.; Kim, H.S.; Lee, J.H. High-level expression in Corynebacterium glutamicum of nitrile hydratase from Rhodococcus rhodochrous for acrylamide production (2014), Appl. Microbiol. Biotechnol., 98, 4379-4387 .
[Xia 2018] Xia, Y.; Cui, W.; Cheng, Z.; Peplowski, L.; Liu, Z.; Kobayashi, M.; Zhou, Z. Improving the thermostability and catalytic efficiency of the subunit-fused nitrile hydratase by semi-rational engineering (2018), ChemCatChem, 10, 1370-1375 .
[Zheng 2016] Zheng, R.; Yin, X.; Zheng, Y. Highly regioselective and efficient production of 1-cyanocyclohexaneacetamide by Rhodococcus aetherivorans ZJB1208 nitrile hydratase (2016), J. Chem. Technol. Biotechnol., 91, 1314-1319 .
[Lan 2017] Lan, Y.; Zhang, X.; Liu, Z.; Zhou, L.; Shen, R.; Zhong, X.; Cui, W.; Zhou, Z. Overexpression and characterization of two types of nitrile hydratases from Rhodococcus rhodochrous J1 (2017), PLoS ONE, 12, e0179833 .